RHEA:54564: tRNA(His) guanylyltransferase

Enzyme classification: EC 2.7.7.79, tRNA(His) guanylyltransferase
Equation: a 5'-end ribonucleotide-tRNA(His) + GTP + ATP + H2O = a 5'-end phospho-guanosine-ribonucleotide-tRNA(His) + AMP + 2 diphosphate + H(+)
Left side:
- a 5'-end ribonucleotide-tRNA(His): GENERIC:14193; reactive part 5'-end ribonucleotide residue (CHEBI:138282)
- GTP [GTP(4−)]: CHEBI:37565; formula C10H12N5O14P3, charge -4; SMILES Nc1nc2c(ncn2[C@@H]2O[C@H](COP(=O)([O-])OP(=O)([O-])OP(=O)([O-])[O-])[C@@H](O)[C@H]2O)c(=O)[nH]1
- ATP [ATP(4−)]: CHEBI:30616; formula C10H12N5O13P3, charge -4; SMILES Nc1ncnc2c1ncn2[C@@H]1O[C@H](COP(=O)([O-])OP(=O)([O-])OP(=O)([O-])[O-])[C@@H](O)[C@H]1O
- H2O [water]: CHEBI:15377; formula H2O, charge 0; SMILES O
Right side:
- a 5'-end phospho-guanosine-ribonucleotide-tRNA(His): GENERIC:14917; reactive part 5'-phospho-guanosine-ribonucleotide residue (CHEBI:141847)
- AMP [adenosine 5'-monophosphate(2−)]: CHEBI:456215; formula C10H12N5O7P, charge -2; SMILES Nc1ncnc2c1ncn2[C@@H]1O[C@H](COP(=O)([O-])[O-])[C@@H](O)[C@H]1O
- H(+) [hydron]: CHEBI:15378; formula H, charge 1; SMILES [H+]
- 2 x diphosphate [diphosphate(3−)]: CHEBI:33019; formula HO7P2, charge -3; SMILES O=P([O-])([O-])OP(=O)([O-])O
Reaction SMILES (left to right): *O[C@H]1[C@@H](O)[C@H](*)O[C@@H]1COP(=O)([O-])[O-].NC1=NC2=C(N=CN2[C@@H]2O[C@H](COP(=O)([O-])OP(=O)([O-])OP(=O)([O-])[O-])[C@@H](O)[C@H]2O)C(=O)N1.NC1=NC=NC2=C1N=CN2[C@@H]1O[C@H](COP(=O)([O-])OP(=O)([O-])OP(=O)([O-])[O-])[C@@H](O)[C@H]1O.[H]O[H]>>*O[C@H]1[C@@H](O)[C@H](*)O[C@@H]1COP(=O)([O-])O[C@H]1[C@@H](O)[C@H](N2/C=N\C3=C2N=C(N)NC3=O)O[C@@H]1COP(=O)([O-])[O-].NC1=NC=NC2=C1N=CN2[C@@H]1O[C@H](COP(=O)([O-])[O-])[C@@H](O)[C@H]1O.O=P([O-])([O-])OP(=O)([O-])O.O=P([O-])([O-])OP(=O)([O-])O.[H+]
Status: approved, chemically balanced.
Gene Ontology function: GO:0008193 tRNA guanylyltransferase activity
Cross-references: MetaCyc RXN-12502
Comment: Multi-step reaction: RHEA:54556, RHEA:54560 and RHEA:57524
Specific form of: a 5'-end ribonucleotide-RNA + a ribonucleoside 5'-triphosphate + ATP + H2O = a 5'-end phospho-ribonucleoside-ribonucleotide-RNA + AMP + 2 diphosphate + H(+) (RHEA:57528)

Enzymes curated in Swiss-Prot (15 proteins, 14 organisms):
- Arabidopsis thaliana (Mouse-ear cress): THG1, tRNA(His) guanylyltransferase 1 (F4IRQ5; experimental; PMID:20660484); THG2, tRNA(His) guanylyltransferase 2 (F4ISV6; experimental; PMID:20660484)
- Homo sapiens (Human): THG1L, Probable tRNA(His) guanylyltransferase (Q9NWX6; experimental; PMID:21059936)
- Saccharomyces cerevisiae (strain ATCC 204508 / S288c) (Baker's yeast): THG1, tRNA(His) guanylyltransferase (P53215; physiological direction left-to-right; experimental; PMID:14633974, PMID:16625026, PMID:18366186, PMID:24548272)
- Bos taurus (Bovine): THG1L, Probable tRNA(His) guanylyltransferase (Q05B50; by similarity)
- Candida glabrata (strain ATCC 2001 / BCRC 20586 / JCM 3761 / NBRC 0622 / NRRL Y-65 / CBS 138) (Yeast) (Nakaseomyces glabratus): THG1, tRNA(His) guanylyltransferase (Q6FPX3; by similarity)
- Debaryomyces hansenii (strain ATCC 36239 / CBS 767 / BCRC 21394 / JCM 1990 / NBRC 0083 / IGC 2968) (Yeast) (Torulaspora hansenii): THG1, tRNA(His) guanylyltransferase (Q6BKD4; by similarity)
- Dictyostelium discoideum (Social amoeba): thg1, Probable tRNA(His) guanylyltransferase (Q54E29; by similarity)
- Drosophila melanogaster (Fruit fly): Thg, Probable tRNA(His) guanylyltransferase (Q9V3N8; by similarity)
- Eremothecium gossypii (strain ATCC 10895 / CBS 109.51 / FGSC 9923 / NRRL Y-1056) (Yeast) (Ashbya gossypii): THG1, tRNA(His) guanylyltransferase (Q75DJ3; by similarity)
- Kluyveromyces lactis (strain ATCC 8585 / CBS 2359 / DSM 70799 / NBRC 1267 / NRRL Y-1140 / WM37) (Yeast) (Candida sphaerica): THG1, tRNA(His) guanylyltransferase (Q6CW75; by similarity)
- Mus musculus (Mouse): Thg1l, Probable tRNA(His) guanylyltransferase (Q9CY52; by similarity)
- Neurospora crassa (strain ATCC 24698 / 74-OR23-1A / CBS 708.71 / DSM 1257 / FGSC 987): rgt-1, tRNA(His) guanylyltransferase (Q7SDM8; by similarity)
- Rattus norvegicus (Rat): Thg1l, Probable tRNA(His) guanylyltransferase (Q5M965; by similarity)
- Schizosaccharomyces pombe (strain 972 / ATCC 24843) (Fission yeast): thg1, tRNA(His) guanylyltransferase (Q9Y7T3; by similarity)

Literature: PMID:24548272, PMID:20660484, PMID:1660461, PMID:1660462, PMID:14633974, PMID:18366186, PMID:21059936, PMID:22456265
